Pathway: N-acetylmuramate degradation
Organism: Alkaliphilus metalliredigens (strain QYMF)

Class: Amino-sugar metabolism

Member: N-acetylmuramic acid 6-phosphate etherase, gene murQ (Amet_4189), UniProt A6TVQ2, EC 4.2.1.126
  N-acetyl-D-muramate 6-phosphate + H2O = N-acetyl-D-glucosamine 6-phosphate + (R)-lactate [RHEA:26410]
  Evidence for the pathway: by sequence model
